PRICKLE2 (prickle homolog 2 (Drosophila))
Signalling relations curated in SPIKE. Organism: Homo sapiens.

Member of: PRICKLEs (family)